Automatic matches of the figure's words to Homo sapiens gene names (unchecked): CCL2, JAK2, STAT3, IRS1, POMC, NPY, AGRP

Caption: Neuroendocrine dysregulation in obesity: molecular, hormonal, and systemic mechanisms. Obesity is associated with hypothalamic inflammation characterised by microglial and astrocytic activation, resulting in impaired leptin and insulin signalling. Leptin resistance arises, despite elevated leptin secretion, from adipose tissue, due to reduced blood–brain barrier transport and intracellular inhibition of the JAK2–STAT3 pathway via SOCS3. Similarly, central insulin resistance develops through impaired IRS-1 and PI3K–AKT signalling, leading to defective energy homeostasis and satiety control. Hormonal imbalances further contribute to the decrease in active ghrelin, which blunts appetite regulation. At the same time, chronic activation of the hypothalamic–pituitary–adrenal (HPA) axis elevates cortisol, promoting central adiposity, systemic inflammation, and metabolic dysfunction. Disruption of the hypothalamic-pituitary-gonadal (HPG) axis results in hypogonadism, infertility, and abnormal pubertal development
Paper: Metaflammation’s Role in Systemic Dysfunction in Obesity: A Comprehensive Review. Ioana-Maria Crasan, et al. Int J Mol Sci. 2025 Nov;26(21). PMC12607572, F3
Pathway figure: Neuroendocrine dysregulation in obesity: molecular, hormonal, and systemic mechanisms
